References for The Plasmalemma Vesicle-associated Protein (PLVAP) Family (TC 8.A.215)

Chang, T.H., F.L. Hsieh, X. Gu, P.M. Smallwood, J.M. Kavran, S.B. Gabelli, and J. Nathans. (2023). Structural insights into plasmalemma vesicle-associated protein (PLVAP): Implications for vascular endothelial diaphragms and fenestrae. Proc. Natl. Acad. Sci. USA 120: e2221103120.